Relations of Homo sapiens ACTL7B in Comparative Toxicogenomics Database, through Pathway Commons

ACTL7B is affected by 2,2',4,4',5,5'-hexachlorobiphenyl [PMID 23146750]; 2,2',4,4'-Tetrabromodiphenyl ether [PMID 23146750]; 3,3',4,4',5-pentachlorobiphenyl [PMID 23146750]; aristolochic acid A [PMID 33212167]; benzo[a]pyrene [PMID 27901495]; bisphenol A [PMID 23146750, 25181051]; cadmium atom [PMID 35301059]; perfluorooctanoic acid [PMID 23146750]; permethrin [PMID 37047231]; valproic acid [PMID 25979313, 29154799].